SynGO synapse annotation of Rpl12
Organism: Mus musculus
Type: Gene Ontology causal activity model
Rationale: 18/5/2018 Pim rule: NAS_CPLX_1 rationale: Ribosomes are present in the axonal compartment (Fig.1, RL22 used as marker protein using the RiboTag mouse line; electron and fluorescence microscopy) and protein translation is shown to occur in this compartment (PMID:27321671). RL12 is a generally accepted constituent of the ribosome. No functions of RL12 are known independent from the ribosomal complex. Inference to term "translation (GO:0006412)" occurs_in "presynapse (GO:0098793)" is trivial. C_ref CC: SynGO ID #1681 ("presynaptic ribosome") P_inf CC: SynGO ID #3136 P_inf CC additional: - Biesemann et al.(2014), PMID:24413018, TableS1, prep:synapse - Bayes et al.(2012), PMID:23071613, TableS1, prep:psd - Collins et al.(2006), PMID:16635246, consensus, prep:psd - Distler et al.(2014), PMID:25211037, Table S1, prep:synapse" Complex membership: RL12 protein is a fixed member of the 60S ribosomal subunit complex. - Shown in crystal structure (PMID:28138070, see Fig.1, name: ul11) - GO annotations to "structural constituent of ribosome (GO:0003735)" (ISO and IEA). Experimental description: "In-depth protein profiling of the postsynaptic density from mouse hippocampus using data-independent acquisition proteomics."

Annotated activities:
1. activity of Rpl12 [author statement without traceable support: PMID 25211037]
   part of: translation at presynapse [PMID 25211037]

Gene products: Rpl12